Triclosan
Oryzias latipes, Comparative Toxicogenomics Database, MeSH D014260

Triclosan results in increased activity of protein:
- ESR1 (PMID 24689804)

Effects on cell and tissue processes:
- Triclosan results in decreased oviposition, in Ovum (PMID 34725835)
